Dimethylsulfoniopropanoate Biosynthesis (MetaCyc pathway class)

ModelSEED biochemistry holds 10 reactions in this class.

Broader classes: Organic Solute Biosynthesis; Metabolic Regulator Biosynthesis

Pathways whose reactions all fall in this class (3):
- dimethylsulfoniopropanoate biosynthesis I (Wollastonia) (3 reactions)
- dimethylsulfoniopropanoate biosynthesis II (Spartina) (4 reactions)
- dimethylsulfoniopropanoate biosynthesis III (algae) (5 reactions)